cytosinine (cpd35390) in ModelSEED biochemistry

formula C10H12N4O4, charge 0, mass 252.229; SMILES Nc1ccn([C@H]2C=C[C@H]([NH3+])[C@@H](C(=O)[O-])O2)c(=O)n1; InChIKey BCIARWGCSQRQRH-ARDNSNSESA-N

MetaCyc CPD-17163

Consumed in:
- ATP + 3-methylarginine + cytosinine <=> ADP + Phosphate + H+ + demethylarginomycin (rxn40926)
- ATP + cytosinine + (3S)-5-{[amino(iminio)methyl]amino}-3-ammoniopentanoate <=> ADP + Phosphate + H+ + demethylblasticidin S (rxn42674)
- cytosinine => cytosyl-4'-amino-beta-D-glucuronate (rxn45522)